Ortholog: N-acetylglucosaminyltransferase 3, mucin type
KEGG ortholog K09662
Symbol: GCNT3
EC: 2.4.1.-

## Reactions catalysed
* UDP-N-acetyl-D-glucosamine + Thomsen-Friedenreich antigen <=> UDP + G00025 (R05912)
* UDP-N-acetyl-D-glucosamine + G00028 <=> UDP + G00029 (R05915)

## Pathways
* Mucin type O-glycan biosynthesis (map00512)
* Metabolic pathways (map01100)

## Modules
* O-glycan biosynthesis, mucin type core (M00056)

## Functional classification
* KEGG Orthology (KO) > Brite Hierarchies > Protein families: metabolism > Glycosyltransferases
* Glycosyltransferases > Glycan extension > O-Glycan
* Glycosyltransferase reactions [br08203.html] > N-Acetylglucosaminyltransferase reactions

## Genes in model organisms
* Homo sapiens (human): GCNT3
* Mus musculus (house mouse): Gcnt3
* Rattus norvegicus (rat): Gcnt3
* Danio rerio (zebrafish): gcnt3

## Cross-references
* GO: 0008109
* CAZy: GT14

## References
* Yeh JC et al. Molecular cloning and expression of a novel beta-1, 6-N-acetylglucosaminyltransferase that forms core 2, core 4, and I branches. J Biol Chem 274:3215-21 (1999) PMID:9915862
